Weakened, Colony leads to Death/Failure, Colony
Key event relationship 1145, AOP-Wiki
Upstream event: Weakened, Colony
Downstream event: Death/Failure, Colony

Part of:
- Nicotinic acetylcholine receptor activation contributes to abnormal foraging and leads to colony death/failure 1 (AOP 77)
- Nicotinic acetylcholine receptor activation contributes to impaired hive thermoregulation and leads to colony loss/failure (AOP 79)
- Nicotinic acetylcholine receptor activation contributes to abnormal foraging and leads to colony loss/failure (AOP 87)
- Nicotinic acetylcholine receptor activation contributes to abnormal foraging and leads to colony loss/failure via abnormal role change within caste (AOP 88)
- Nicotinic acetylcholine receptor activation followed by desensitization contributes to abnormal foraging and directly leads to colony loss/failure (AOP 89)
- Nicotinic acetylcholine receptor activation contributes to mitochondrial dysfunction and leads to colony loss/failure (AOP 178)
- Varroa mite infestation increases virus levels leading to colony loss/failure (AOP 179)
- Varroa mite infestation contributes to abnormal foraging leading to colony loss/failure (AOP 180)
- Weather event contributes to colony loss/failure (AOP 181)
- Weather event contributes abnormal foraging leading to colony loss/failure (AOP 182)
- Nosema infection increases energetic demands leading to colony loss/failure (AOP 183)
- Nosema infection causes abnormal role change that leads to colony loss/failure (AOP 184)
- Queen egg-laying decrease leads to colony loss/failure (AOP 185)